N,N-dimethyl-N'-phenylurea compound,NAD(P)H:oxygen oxidoreductase (formaldehyde-forming)
KEGG reaction R12673

[Equation]
N,N-Dimethyl-N'-phenylurea compound + Reduced ferredoxin + Oxygen + H+ <=> N-Methyl-N'-phenylurea compound + Oxidized ferredoxin + Formaldehyde + H2O

[Compounds]
* H2O (C00001, H2O)
* Oxygen (C00007, O2)
* Formaldehyde (C00067, CH2O)
* H+ (C00080, H)
* Reduced ferredoxin (C00138)
* Oxidized ferredoxin (C00139)
* N,N-Dimethyl-N'-phenylurea compound (C22321, C9H10N2OR2)
* N-Methyl-N'-phenylurea compound (C22322, C8H8N2OR2)

[Enzymes]
* N,N-dimethyl phenylurea N-demethylase (EC 1.14.15.38)

[Cross-references]
* RHEA: 65771
